Pathway figure: The Role of Systemic Inflammation in Cancer-Associated Muscle Wasting and Rationale for Exercise as a Therapeutic Intervention
Paper: The Role of Systemic Inflammation in Cancer-Associated Muscle Wasting and Rationale for Exercise as a Therapeutic Intervention. Calvin L. Cole, et al. JCSM Clin Rep. 2018 Jul-Dec;3(2):e00065. PMC6534125, F1
Possible Homo sapiens genes, matched automatically to the figure's text: CRP, CSRP1, PPIAP10, IL1B, TNF, IL6, INHBA, INHBB

Caption: Cancer and its treatments cause chronic systemic inflammation that leads to Hypothalamus-Pituitary-Adrenal axis dysfunction that results in increased cortisol production. Increased cortisol production coupled with chronic inflammation causes mitochondrial dysfunction in muscle cells. This mitochondrial dysfunction and chronic inflammation leads to an increase in circulating myostatin/activing, which upregulates the ubiquitin proteasome pathway in muscle cells, and leads to uncontrolled muscle wasting
